# Lysosomal alpha-glucosidase (GAA, UniProt P10253)

Organism: Homo sapiens
EC: 3.2.1.20

## Function
Essential for the degradation of glygogen to glucose in lysosomes.

## Reactions catalysed
Sucrose + Water => D-Glucose + D-Fructose